GEMM_RNA_motif regulon
Shewanella loihica PV-4, RegPrecise 3

Biological process: Second messenger response
Effector: Cyclic diguanylate
Regulator family: RF01051
Regulog: GEMM_RNA_motif - Shewanellaceae
Regulator type: RNA regulatory element
Size: 1 genes in 1 operons
Method: comparative genomics reconstruction; positions are relative to the first gene's start codon

Regulated operons:
Operon filK
  Element: TCTCGAAACGGCAAG... at -156 (score 63.2)
  filK (Shew_1642): Flagellar hook-length control protein FliK
